A scenario of cytokine-stimulated gene transcription mediated by the signal transducer and activator of transcription 3 (STAT3) activation pathway is shown
Fibroblast senescence in the pathology of idiopathic pulmonary fibrosis. David W. Waters, et al. Am J Physiol Lung Cell Mol Physiol. 2018 Aug 1;315(2):L162-L172. PMC6139657, F1

A scenario of cytokine-stimulated gene transcription mediated by the signal transducer and activator of transcription 3 (STAT3) activation pathway is shown. One of the core factors of the altered secretory profile of senescent fibroblasts is the cytokine IL-6, a major activator of the STAT3 pathway. A: IL-6 binding to the IL-6R on the fibroblast surface initiates an activation cascade. B: STAT3 recruitment to Janus kinase 1 (JAK) (not shown), a nonreceptor tyrosine kinase, results in STAT3 phosphorylation, dimerization, and translocation to the nucleus to mediate the transcription of target genes. C: persistent feedback loop potentially influencing autocrine and paracrine signaling has been identified where by STAT3-mediated transcription of sphingosine-1-phosphate receptor-1 (S1PR1) induces pSTAT3 through Jak2 activation (). This positive feedback loop is thought to constituently activate STAT3, upregulating IL-6 transcription, ultimately resulting in its release to the local environment. A negative feedback mechanism for STAT3 does exist and is mediated by the suppressors of cytokine signaling (SOCS) proteins (); however, loss of this negative feedback loop has been shown to be a feature of disease (), and the SOCS/STAT3 silencing mechanism has also been reported to be diminished in idiopathic pulmonary fibrosis-derived fibroblasts ().
